A drug group

Class:
Neuropsychiatric agent
DG01491  Muscarinic cholinergic receptor antagonist
DG01745  Anticholinergic antiparkinson agent

This drug group is Profenamine.
KEGG drug group DG00855

Members:
D08426  Profenamine (INN)
D01118  Profenamine hydrochloride (JAN)
D03276  Profenamine hibenzate (JAN)

Comment:
ATC code: N04AA05
